MNXR186601: reaction in the MetaNetX namespace

Reaction: a reduced two electron carrier (MNXM36) + O2 (MNXM735438) + 3,4'-dihydroxyechinenone (MNXM818641) = 3,4',4'-trihydroxyechinenone (MNXM818642) + Acceptor (MNXM8975) + H2O (WATER)
Not balanced or not checked.
Compounds:
- a reduced two electron carrier (MNXM36; metacycM:Donor-H2), H4*, charge 0, SMILES [H][*]([H])([H])[H]
- O2 (MNXM735438; chebi:15379), O2, charge 0, SMILES O=O
- 3,4'-dihydroxyechinenone (MNXM818641; metacycM:CPD-20428), C40H54O3, charge 0, SMILES CC1=C(/C=C/C(C)=C/C=C/C(C)=C/C=C/C=C(C)/C=C/C=C(C)/C=C/C2=C(C)C(O)CCC2(C)C)C(C)(C)CC(O)C1=O
- 3,4',4'-trihydroxyechinenone (MNXM818642; metacycM:CPD-20429), C40H54O4, charge 0, SMILES CC1=C(/C=C/C(C)=C/C=C/C(C)=C/C=C/C=C(C)/C=C/C=C(C)/C=C/C2=C(C)C(O)(O)CCC2(C)C)C(C)(C)CC(O)C1=O
- Acceptor (MNXM8975; keggC:C00028)
- H2O (WATER; mnx:WATER), H2O, charge 0, SMILES [H]O[H]

The same reaction in each source database:
- MetaCyc RXN-18971: 3,4'-dihydroxyechinenone + dioxygen + a reduced two electron carrier => 3,4',4'-trihydroxyechinenone + H2O + an oxidized electron carrier
- ModelSEED rxn45952: O2 + Donor-H2 + 3,4'-dihydroxy-4-keto-beta,beta-carotene = H2O + Acceptor + 3,4',4'-trihydroxy-4-keto-beta,beta-carotene
